# Symclosene (USAN/INN)
KEGG drug D05985
Also called: Trichloroisocyanuric acid

Properties:
  Formula: C3Cl3N3O3
  Exact mass: 230.9005
  Mol weight: 232.41

Efficacy:
  Anti-infective (topical)

Classification:
  Classification of Japanese OTC drugs > Agents for sanitation > 81 Disinfectants
  Risk category of Japanese OTC drugs > Second-class OTC drugs > Inorganic and organic chemicals > Trichloroisocyanuric acid

Cross-references:
  CAS: 87-90-1
  PubChem: 47207643
  LigandBox: D05985
  NIKKAJI: J4.283H
